Pathway: L-rhamnose metabolism
Organism: Sinorhizobium medicae (strain WSM419) (Ensifer medicae)

Class: Carbohydrate metabolism

Member: L-rhamnose mutarotase, gene rhaM (Smed_0229), UniProt A6U608, EC 5.1.3.32
  alpha-L-rhamnose = beta-L-rhamnose [RHEA:25584]
  Location: Cytoplasm
  Function: Involved in the anomeric conversion of L-rhamnose.
  Evidence for the pathway: by sequence model
